MNXR196327: S-adenosyl-L-methionine:chavicol O-methyltransferase

Reaction: S-adenosyl-L-homocysteine (MNXM1102167) + O-methylchavicol (MNXM19338) + H(+) (MNXM1) = S-adenosyl-L-methionine (MNXM1363767) + chavicol (MNXM16657)
Mass and charge balanced.
Compounds:
- S-adenosyl-L-homocysteine (MNXM1102167; chebi:57856), C14H20N6O5S, charge 0, SMILES NC1=NC=NC2=C1N=CN2[C@@H]1O[C@H](CSCC[C@H]([NH3+])C(=O)[O-])[C@@H](O)[C@H]1O
- O-methylchavicol (MNXM19338; chebi:4867), C10H12O, charge 0, SMILES C=CCC1=CC=C(OC)C=C1
- H(+) (MNXM1; mnx:PROTON), H, charge 1, SMILES [H+]
- S-adenosyl-L-methionine (MNXM1363767; chebi:59789), C15H23N6O5S, charge 1, SMILES C[S+](CC[C@H]([NH3+])C(=O)[O-])C[C@H]1O[C@@H](N2C=NC3=C2N=CN=C3N)[C@H](O)[C@@H]1O
- chavicol (MNXM16657; chebi:50158), C9H10O, charge 0, SMILES C=CCC1=CC=C(O)C=C1
EC numbers: 2.1.1.146 ((iso)eugenol O-methyltransferase)

The same reaction in each source database:
- KEGG R10251 (S-adenosyl-L-methionine:chavicol O-methyltransferase): Chavicol + S-Adenosyl-L-methionine <=> Estragole + S-Adenosyl-L-homocysteine
- MetaCyc RXN-6742: S-adenosyl-L-methionine + chavicol => H+ + methylchavicol + S-adenosyl-L-homocysteine
- Rhea 80583: chavicol + S-adenosyl-L-methionine = O-methylchavicol + S-adenosyl-L-homocysteine + H(+)
- ModelSEED rxn24201 (RXN-6742.c; S-adenosyl-L-methionine:chavicol O-methyltransferase): S-Adenosyl-L-methionine + Chavicol = S-Adenosyl-homocysteine + H+ + Estragole
